Plazomicin Predicted Metabolism Pathway (SMP0174831, PW176513)

Organism: Homo sapiens
Category: Metabolite Pathway / Metabolic

Summary
Metabolites of Plazomicin are predicted with biotransformer.

Proteins
Cytochrome P450 3A4 (CYP3A4, P08684)

Compounds and other labels in the diagram
Liver

References
PMID 35536252, PMID 11181494, PMID 3460094, PMID 3267210